Candidate Homo sapiens genes, from OCR of the figure and alias matching: PC, DAGLA, DAGLB, FAAH, MT-CO2

Caption: A simplified representation of endocannabinoid synthesis and degradation pathway. NAT indicates arylamine N-acetyltransferase; NAPE-PLD, N-arachidonyl-phosphatidylethanolamine phospholipase-D; FAAH, fatty acid amide hydrolase; COX, cyclooxygenase; MAGL, monoacylglycerol lipase; 2-AG, 2-arachidonoyl glycerol; DAGL, diacylglycerol-lipase; AA, arachidonic acid.
Paper: Endocannabinoid Regulation in Human Endometrium Across the Menstrual Cycle. Jessica G. Scotchie, et al. Reprod Sci. 2015 Jan;22(1):113-123. PMC4527420, F1
Pathway figure: A simplified representation of endocannabinoid synthesis and degradation pathway
